Target: MINDY3
Organism: Homo sapiens
Identifier: Q9H8M7
Protein name: Ubiquitin carboxyl-terminal hydrolase MINDY-3

Regulation collected from pathway and interaction resources:
- AR (Androgen receptor) regulates transcription of MINDY3 [HTRIdb; PMID 20610535]
- FOXP3 (Forkhead box protein P3) regulates transcription of MINDY3 [HTRIdb; PMID 20554955]
- Binding partners, no direction known: RAD23A [HuRI, IntAct; PMID 25416956, 31515488, 32296183]; RPL8 [HPRD, SPIKE; PMID 16169070]; TRIM49 [HINT, HuRI, IntAct; PMID 33961781, 32296183]

Intercellular roles and location: intracellular